3-methylbut-2-enal (Homo sapiens): relations recorded in HumanCyc
Pathway Commons derived these pairs by rule from the database's reactions. Any PMIDs belong to those reactions, and may not test the pair.

3-methylbut-2-enal is produced from S-prenyl-L-cysteine zwitterion.